SSN8 regulon
Saccharomyces cerevisiae S288C, Gene Ontology annotations (SGD)

Regulator gene: S000004970, cyclin-dependent protein serine/threonine kinase regulator SSN8

Targets (4):
- SSA4 (S000000905), Hsp70 family chaperone SSA4: target of RNA polymerase II core promoter sequence-specific DNA binding, direct assay, during or as part of cellular response to heat, PMID 23447536
- ZPR1 (S000003443), zinc finger-containing protein ZPR1: target of RNA polymerase II core promoter sequence-specific DNA binding, direct assay, during or as part of cellular response to heat, PMID 23447536
- HSP104 (S000003949), chaperone ATPase HSP104: target of RNA polymerase II core promoter sequence-specific DNA binding, direct assay, during or as part of cellular response to heat, PMID 23447536
- HSP82 (S000006161), Hsp90 family chaperone HSP82: target of RNA polymerase II core promoter sequence-specific DNA binding, direct assay, during or as part of cellular response to heat, PMID 23447536
